Candidate Homo sapiens genes, from OCR of the figure and alias matching: IDI1

Caption: Biosynthetic pathway for mogrol production in S. cerevisiae. Single arrows represent one-step conversions, whereas triple arrows represent multiple steps. Overexpressed steps are shown as red arrows, suppressed steps are shown as blue arrows, and exogenous integrated steps are shown as green arrows. Abbreviations: IPP, isopentenyl pyrophosphate; DMAPP, dimethylallyl pyrophosphate; FPP, farnesyl; IDI1, isopentenyl diphosphate isomerase; ERG20, farnesyl pyrophosphate synthetase; ERG9, squalene synthase; ERG1, squalene epoxidase; ERG7, lanosterol synthase; MLS1, malate synthase; CIT2, citrate synthase; SgCDS, cucurbitadienol synthase; SgEPH3, epoxide hydrolase; CYP87D18, cytochrome P450 enzyme.
Paper: Construction and Optimization of the de novo Biosynthesis Pathway of Mogrol in Saccharomyces Cerevisiae . Siyu Wang, et al. Front Bioeng Biotechnol. 2022;10:919526. PMC9197265, F1
Pathway figure: Construction and Optimization of the de novo Biosynthesis Pathway of Mogrol in Saccharomyces Cerevisiae
